Reaction: NAD+ + 2-Deoxy-D-galactose <-> NADH + H+ + D-Aldonolactone (SABIO-RK)

Pseudomonas reinekei: aldose 1-dehydrogenase (EC 1.1.1.121). Source: D-Fucose metabolism in a pseudomonad. I. Oxidation of D-fucose to D-fucono- -lactone by a D-aldohexose dehydrogenase (PMID 4335867).
  - 2-Deoxy-D-galactose + NAD+ => D-Aldonolactone + NADH; rate law Michaelis-Menten; pH 8.1, 25 °C; concentration(NAD+) 0.002 M, Km(2-Deoxy-D-galactose) 0.0063 M